1,2-dihydroxy-3-keto-5-methylthiopentene (cpd11255) in ModelSEED biochemistry

formula C6H10O3S, charge 0, mass 161.0; SMILES CSCCC(=O)/C(O)=C/O; InChIKey CILXJJLQPTUUSS-XQRVVYSFSA-N

Synonyms: 1,2-Dihydroxy-5-(methylthio)pent-1-en-3-one; 1,2-dihydroxy-3-keto-5-methylthiopentane; 1,2-dihydroxy-3-keto-5-methylthiopentene anion; 1,2-dihydroxy-5-(methylsulfanyl)pent-1-en-3-one; 1,2-dihydroxy-5-(methylthio)pent-1-en-3-one; acireductone

KEGG C15606; MetaCyc CPD-85; ChEBI 49252; BiGG dhmtp

Formed in:
- H2O + 2-Hydroxy-3-keto-5-methylthiopentenyl-1-phosphate => Phosphate + 1,2-dihydroxy-3-keto-5-methylthiopentene (rxn05106, EC 3.1.3.77, 3.1.3.87)
- H2O + 2,3-diketo5-methylthio-1-phosphopentane => Phosphate + 1,2-dihydroxy-3-keto-5-methylthiopentene (rxn05107, EC 3.1.3.77)
Consumed in:
- O2 + 1,2-dihydroxy-3-keto-5-methylthiopentene => Formate + H+ + CO + 3-Methylthiopropionate (rxn05091, EC 1.13.11.53)
- O2 + 1,2-dihydroxy-3-keto-5-methylthiopentene => Formate + 2 H+ + 4-methylthio 2-oxobutyrate (rxn05092, EC 1.13.11.54)
- O2 + 1,2-dihydroxy-3-keto-5-methylthiopentene <=> Formate + 4-methylthio 2-oxobutyrate + HCOO- (rxn11023)
- O2 + 1,2-dihydroxy-3-keto-5-methylthiopentene <=> Formate + CO + 3-Methylthiopropionate + HCOO- (rxn11024)
- 3 O2 + 2 1,2-dihydroxy-3-keto-5-methylthiopentene => 4 Formate + 2 H+ + 3 CO + 2 3-Methylthiopropionate (rxn31519)